Organism: Homo sapiens

Receptors in cell-cell communication lists:
EFNA5 (Ephrin-A5): listed by Baccin 2019 (via LIANA), ConnectomeDB2025, HPMR (via LIANA), OmniPath ligrecextra; most lists have ligand and receptor the other way round; inferred from the human pair; PMID 22568954, 11416136, 9330863
EFNA2 (Ephrin-A2): listed by Baccin 2019 (via LIANA), ConnectomeDB2025, OmniPath ligrecextra; most lists have ligand and receptor the other way round; inferred from the human pair; PMID 22568954
EFNA3 (Ephrin-A3): listed by Baccin 2019 (via LIANA), ConnectomeDB2025, OmniPath ligrecextra; most lists have ligand and receptor the other way round; inferred from the human pair; PMID 22568954
EFNA4 (Ephrin-A4): listed by Baccin 2019 (via LIANA), ConnectomeDB2025, OmniPath ligrecextra; most lists have ligand and receptor the other way round; inferred from the human pair; PMID 22568954, 10515610
B4DXG7: listed by OmniPath ligrecextra
EFNA1 (Ephrin-A1): listed by ConnectomeDB2025; most lists have ligand and receptor the other way round; inferred from the human pair; PMID 22568954

Ligand: EPHA8
Protein name: Ephrin type-A receptor 8